Curated chemical-gene interactions, Comparative Toxicogenomics Database
Organism: Homo sapiens

The compound results in increased expression of mRNA:
- ABCG2, ADPGK, B3GNT3, BHLHE40, CALU, CD44, CEACAM6, CEBPB, DHCR7, DLGAP1-AS2, DUSP6, EDARADD, EGLN1, EGLN3, EGR1, EIF2AK3, ELOVL6, EMP1, ENO1, ENO2, FDFT1, FDPS, FOS, HK2, HKDC1, HMGCR, HMGCS1, HOXB6, HOXB9, IDI1, JUN, LDLR, LPIN1, MGST1, MGST2, MMP1, MT1A, MT1B, MT1E, MT1F, MT1G, MT1H, MT1L, MT1X, MT2A, MTHFD2, MVK, MYC, PDHB, PDIA3, PFKP, PGAM1, PGK1, PPP1R15A, RPS27A, S100P, SCD, SLC2A1, SLC7A11, SQLE, SREBF1, STARD4, TPI1, UBB, UBC, UCA1, VEGFA (PMID 28939011)
- CEACAM1, DDIT4, TNS4, TRIB3, TUBB3 (PMID 21853993)

The compound results in decreased expression of mRNA:
- AFP, ALB, ARNT, BCL2L11, DEFB1, ERN1, FGA, FGB, FGG, GPC5, GSTA1, GSTA2, GSTA3, GSTA5, H1-4, H2AC6, H4C3, HIF1A, LAMA1, LMNB1, MAP2K3, OSR2, SI, SPTLC3, SPTSSB (PMID 28939011)

The compound affects the expression of mRNA:
- DNAJC10, GPI (PMID 28939011)

The compound results in decreased uptake of protein modified form:
- CDH1 (PMID 20547569)

The compound results in increased expression of protein modified form:
- CDH1 (PMID 17118960)

The compound results in decreased metabolism of protein:
- CTSD (PMID 23387425)

The compound results in decreased uptake of protein:
- PRLR (PMID 20547569)

Interactions in context:
- the compound binds to and results in decreased activity of KCNH2 protein (PMID 22856456)

Effects on cell and tissue processes:
- 4-(2-butyl-6,7-dichlor-2-cyclopentyl-indan-1-one-5-yl)oxybutyric acid inhibits the reaction [[the compound affects regulation of voltage-gated chloride channel activity] which results in increased export of Chlorides], in HEK293 Cells (PMID 33512997)
- 4-(2-butyl-6,7-dichlor-2-cyclopentyl-indan-1-one-5-yl)oxybutyric acid inhibits the reaction [[the compound affects regulation of voltage-gated chloride channel activity] which results in increased voltage-gated channel activity], in HEK293 Cells (PMID 33512997)
- 4,4'-Diisothiocyanostilbene-2,2'-Disulfonic Acid inhibits the reaction [[the compound affects regulation of voltage-gated chloride channel activity] which results in increased export of Chlorides], in HEK293 Cells (PMID 33512997)
- 4,4'-Diisothiocyanostilbene-2,2'-Disulfonic Acid inhibits the reaction [[the compound affects regulation of voltage-gated chloride channel activity] which results in increased voltage-gated channel activity], in HEK293 Cells (PMID 33512997)
- 5-nitro-2-(3-phenylpropylamino)benzoic acid inhibits the reaction [[the compound affects regulation of voltage-gated chloride channel activity] which results in increased export of Chlorides], in HEK293 Cells (PMID 33512997)
- 5-nitro-2-(3-phenylpropylamino)benzoic acid inhibits the reaction [[the compound affects regulation of voltage-gated chloride channel activity] which results in increased voltage-gated channel activity], in HEK293 Cells (PMID 33512997)
- Adenosine Triphosphate deficiency inhibits the reaction [[the compound affects regulation of voltage-gated chloride channel activity] which results in increased export of Chlorides], in HEK293 Cells (PMID 33512997)
- Adenosine Triphosphate deficiency inhibits the reaction [[the compound affects regulation of voltage-gated chloride channel activity] which results in increased voltage-gated channel activity], in HEK293 Cells (PMID 33512997)
- the compound affects regulation of voltage-gated chloride channel activity, in HEK293 Cells (PMID 33512997)
- [the compound affects regulation of voltage-gated chloride channel activity] which results in increased export of Chlorides, in HEK293 Cells (PMID 33512997)
- [the compound affects regulation of voltage-gated chloride channel activity] which results in increased voltage-gated channel activity, in HEK293 Cells (PMID 33512997)
- [Deoxyglucose co-treated with Rotenone] promotes the reaction [Adenosine Triphosphate deficiency inhibits the reaction [[the compound affects regulation of voltage-gated chloride channel activity] which results in increased export of Chlorides]], in HEK293 Cells (PMID 33512997)
- [Deoxyglucose co-treated with Rotenone] promotes the reaction [Adenosine Triphosphate deficiency inhibits the reaction [[the compound affects regulation of voltage-gated chloride channel activity] which results in increased voltage-gated channel activity]], in HEK293 Cells (PMID 33512997)
- Furosemide inhibits the reaction [[the compound affects regulation of voltage-gated chloride channel activity] which results in increased export of Chlorides], in HEK293 Cells (PMID 33512997)
- Furosemide inhibits the reaction [[the compound affects regulation of voltage-gated chloride channel activity] which results in increased voltage-gated channel activity], in HEK293 Cells (PMID 33512997)
- Niflumic Acid inhibits the reaction [[the compound affects regulation of voltage-gated chloride channel activity] which results in increased export of Chlorides], in HEK293 Cells (PMID 33512997)
- Tamoxifen inhibits the reaction [[the compound affects regulation of voltage-gated chloride channel activity] which results in increased export of Chlorides], in HEK293 Cells (PMID 33512997)
- Tamoxifen inhibits the reaction [[the compound affects regulation of voltage-gated chloride channel activity] which results in increased voltage-gated channel activity], in HEK293 Cells (PMID 33512997)

Compound: azaspiracid (MeSH C406592)
